Complex: PIK3C3-PIK3R4 complex
Species: Homo sapiens
Database: CORUM
Description: The homologous Vps34p-Vps15p complex in yeast mediates protein trafficking. Both human Ptdlns 3-kinase (VPS34) and yeast Vps34p have identical restricted specificities, using only Ptdlns and not PtdIns4P or PtdIns(4,5P)2 as substrate.
Synonyms: Phosphatidylinositol 3-kinase complex (PIK3C3, PIK3R4); Ptdlns 3-kinase-pl150 complex
Functions: protein binding; plasma membrane; protein targeting; enzyme-linked receptor protein signaling pathway; phosphatidylinositol phosphate biosynthetic process; Golgi to lysosome transport
Cell line: U937 cells, Jurkat 6 cells, HL60 cells
Purification: coimmunoprecipitation
Reference: PMID 7628435

Subunits (2):
- PIK3C3 (phosphatidylinositol 3-kinase catalytic subunit type 3): Phosphatidylinositol 3-kinase catalytic subunit type 3
- PIK3R4 (phosphoinositide-3-kinase regulatory subunit 4): Phosphoinositide 3-kinase regulatory subunit 4
